ANP32A (acidic (leucine-rich) nuclear phosphoprotein 32 family, member A)
Signalling relations curated in SPIKE. Organism: Homo sapiens.

- Interacts with: NFATC2 (IP) [PMID 16713569]; AXIN1 (IP) [PMID 16169070, 16713569]; ADAP1 (IP) [PMID 16713569]; KPNA6 (IP) [PMID 16713569]; RARA (IP) [PMID 16713569]; MAP1B (IP) [PMID 16713569]; KPNA5 (IP) [PMID 16713569]; KPNA1 (IP) [PMID 16713569]; E4F1 [PMID 17557114]; NSFL1C (IP) [PMID 16169070, 16713569]; THRB (IP) [PMID 16713569]; TRAF1 (Y2H) [PMID 14743216, 17145710]; SET (IP) [PMID 16713569]; HSPB3 (IP) [PMID 16169070, 16713569]; ATXN1 (IP) [PMID 16713569]